PSG1 (Homo sapiens): relations recorded in Comparative Toxicogenomics Database

PSG1 is affected by 17beta-estradiol [PMID 21795739]; 2,2',4,4'-Tetrabromodiphenyl ether [PMID 31675489]; 3,3',5,5'-tetrabromobisphenol A [PMID 31675489]; 5-azacytidine [PMID 20823114]; BKM120 [PMID 36139627]; Zinc deficiency [PMID 18356318]; aflatoxin B1 [PMID 27153756]; aristolochic acid A [PMID 33212167]; benzo[a]pyrene [PMID 27901495]; benzo[a]pyrene diol epoxide I [PMID 20382639]; beta-naphthoflavone [PMID 32858204]; chromium atom [PMID 21437242]; crocidolite asbestos [PMID 25351596]; cyclosporin A [PMID 27989131]; decabromodiphenyl ether [PMID 31675489]; ethylparaben [PMID 37690743]; gold molecular entity [PMID 34973136]; methylarsonous acid [PMID 23487506]; mono(2-ethylhexyl) phthalate [PMID 36695872]; paracetamol [PMID 26690555]; phenethyl isothiocyanate [PMID 26678675]; potassium chromate [PMID 22714537]; silicon dioxide [PMID 25351596, 25895662]; sodium arsenite [PMID 34032870]; sotorasib [PMID 36139627].
PSG1 is affected by trametinib [PMID 36139627].